Reaction catalysed:
- an (S)-7,8,13,14-tetrahydroprotoberberine + S-adenosyl-L-methionine = an (S)-cis-N-methyl-7,8,13,14-tetrahydroprotoberberine + S-adenosyl-L-homocysteine
Rhea reactions: (S)-canadine + S-adenosyl-L-methionine = (S)-cis-N-methylcanadine + S-adenosyl-L-homocysteine (RHEA:12805); (S)-stylopine + S-adenosyl-L-methionine = (S)-cis-N-methylstylopine + S-adenosyl-L-homocysteine (RHEA:75975); (S)-tetrahydropalmatine + S-adenosyl-L-methionine = (S)-cis-N-methyltetrahydropalmatine + S-adenosyl-L-homocysteine (RHEA:76047); an (S)-7,8,13,14-tetrahydroprotoberberine + S-adenosyl-L-methionine = an (S)-cis-N-methyl-7,8,13,14-tetrahydroprotoberberine + S-adenosyl-L-homocysteine (RHEA:76067)
Cofactors recorded on its proteins: Fe(2+) (1)
Pathways recorded on its proteins:
- Alkaloid biosynthesis (2)

Swiss-Prot proteins (3 in 2 organisms):
- Eschscholzia californica (California poppy): TNMT (C3SBS8)
- Papaver somniferum (Opium poppy): PODA (D4N501), TNMT (Q108P1)

This is EC 2.1.1.122, (S)-tetrahydroprotoberberine N-methyltransferase.
Other names: tetrahydroprotoberberine cis-N-methyltransferase
Class: Transferases (EC 2.-.-.-) > Transferring one-carbon groups (EC 2.1.-.-) > Methyltransferases (EC 2.1.1.-)
Comments:
- Involved in the biosynthesis of isoquinoline alkaloids in plants.
- Substrates include (S)-canadine, (S)-stylopine, and (S)-tetrahydropalmatine.
